Tetrahydrofolate interconversion in Lactococcus lactis subsp. cremoris (strain SK11)

Class: One-carbon metabolism

Member: Formate--tetrahydrofolate ligase, gene fhs (LACR_1007), UniProt Q02ZS7, EC 6.3.4.3
  (6S)-5,6,7,8-tetrahydrofolate + formate + ATP = (6R)-10-formyltetrahydrofolate + ADP + phosphate [RHEA:20221]
  Evidence for the pathway: by sequence model
Member: Bifunctional protein FolD, gene folD (LACR_0921), UniProt Q030A3, EC 1.5.1.5, 3.5.4.9
  (6R)-5,10-methylene-5,6,7,8-tetrahydrofolate + NADP(+) = (6R)-5,10-methenyltetrahydrofolate + NADPH [RHEA:22812]
  (6R)-5,10-methenyltetrahydrofolate + H2O = (6R)-10-formyltetrahydrofolate + H(+) [RHEA:23700]
  Evidence for the pathway: by sequence model
Member: Serine hydroxymethyltransferase, gene glyA (LACR_0617), UniProt Q031D7, EC 2.1.2.1
  (6R)-5,10-methylene-5,6,7,8-tetrahydrofolate + glycine + H2O = (6S)-5,6,7,8-tetrahydrofolate + L-serine [RHEA:15481]
  Cofactors: pyridoxal 5'-phosphate
  Location: Cytoplasm
  Function: Catalyzes the reversible interconversion of serine and glycine with tetrahydrofolate (THF) serving as the one-carbon carrier. This reaction serves as the major source of one-carbon groups required for the biosynthesis of purines, thymidylate, methionine, and other important biomolecules. Also exhibits THF-independent aldolase activity toward beta-hydroxyamino acids, producing glycine and aldehydes, via a retro-aldol mechanism.
  Evidence for the pathway: by sequence model
